5,6-dihydroxyindole-2-carboxylic acid oxidase (gene TYRP1, UniProt Q8WN57, BMDBP00664)

Organism: Bos taurus
Type: enzyme
EC: 1.14.18.-
General function: Involved in copper ion binding
Specific function: Catalyzes the oxidation of 5,6-dihydroxyindole-2-carboxylic acid (DHICA) into indole-5,6-quinone-2-carboxylic acid. May regulate or influence the type of melanin synthesized. Also to a lower extent, capable of hydroxylating tyrosine and producing melanin.

Reactions:
2 Hydrogen peroxide => Oxygen + 2 Water

Associated metabolites:
Copper

Pathways:
Degradation of Superoxides (SMP0087191); Melanin biosynthesis; Pigment biosynthesis